E2 intracellular activated pathway impacting on NGB expression levels/intracellular localization and the related antiapoptotic role of both mitochondrial NGB and AKT which appears to be double linked with NGB function
Neuroglobin: A Novel Player in the Oxidative Stress Response of Cancer Cells. Marco Fiocchetti, et al. Oxid Med Cell Longev. 2019;2019:6315034. PMC6636438, F1

Schematic model of the E2 intracellular activated pathway impacting on NGB expression levels/intracellular localization and the related antiapoptotic role of both mitochondrial NGB and AKT which appears to be double linked with NGB function. E2: 17β-estradiol; ERα: estrogen receptor α; PI3K: phosphatidylinositol 3 kinase, Cyt-c: cytochrome c. For further detail, see the text.

Automatic matches of the figure's words to Homo sapiens gene names (unchecked): AKT2, PIK3R5, AKT1, AKT3, ESR1, NGB, PIK3R6, PIK3CB, PIK3R4, PIK3CA, PIK3CG, PIK3R3, PIK3CD
